# SP4 (Sp4 transcription factor)

Organism: Homo sapiens
Source: PhosphoSitePlus regulatory sites

Modified sites with a known effect (1):
- S770 phosphorylation: VAAISQDsNPATPNV | function: protein degradation | note: S770 phosphorylation may regulate degradation, but may be other mechanism. | PMID 26049820

Protein type: C2H2-type zinc finger protein; DNA-binding; Transcription factor
UniProt: Q02446
